Regulated operon: yclM
Organism: Bacillus subtilis 168
Source: DBTBS 4.1

Genes
Genes Synonyms Direction Genome position Function COG ID
yclM
- 430623..431987 COG0527E

Operon evidence: Northern blotting (1.5 kb transcript); upstream and downstream genes are on the opposite strand
Reference: BSORF

Promoters

No Data

Terminator

Terminator sequence Absolute position Position from stop codon Free energy [kcal/mol] Downstream of
ATAAATAGCGGGCGGCAGCGCCCGCTATTTTTTTATATCACC
     >>>>>>>>>    <<<<<<<<<
430590..430611
12..33
-19.1
yclM
